Organism: Lactobacillus acidophilus NCFM
Source: RegPrecise 3
Regulator type: RNA regulatory element
Size: 1 genes in 1 operons
Method: comparative genomics reconstruction; positions are relative to the first gene's start codon

Regulated operons:
- leuS. Element: AATAAAGGTCAGGAA... at -228 (score 88.2). Genes: leuS (LBA1617): Leucyl-tRNA synthetase (EC 6.1.1.4).

Regulon: T-box(Leu) regulon
Biological process: Amino acid metabolism
Effector: Leu-tRNA
Regulator family: RF00230
Regulog: T-box(Leu) - Lactobacillaceae
